RHEA:48252: a ganglioside GD2 + UDP-alpha-D-galactose = a ganglioside GD1b + UDP + H(+)

Left side:
- a ganglioside GD2 [N-acetyl-β-D-galactosaminyl-(1→4)-[α-N-acetylneuraminyl-(2→8)-α-N-acetylneuraminyl-(2→3)]-β-D-galactosyl-(1→4)-β-D-glucosyl-(1↔1)-ceramide(2−)]: CHEBI:79220; formula C46H72N4O34R2, charge -2; SMILES *C(=O)N[C@@H](CO[C@@H]1O[C@H](CO)[C@@H](O[C@@H]2O[C@H](CO)[C@H](O[C@@H]3O[C@H](CO)[C@H](O)[C@H](O)[C@H]3NC(C)=O)[C@H](O[C@]3(C(=O)[O-])C[C@H](O)[C@@H](NC(C)=O)[C@H]([C@H](O)[C@@H](CO)O[C@]4(C(=O)[O-])C[C@H](O)[C@@H](NC(C)=O)[C@H]([C@H](O)[C@H](O)CO)O4)O3)[C@H]2O)[C@H](O)[C@H]1O)[C@@H](*)O
- UDP-alpha-D-galactose [UDP-α-D-galactose(2−)]: CHEBI:66914; formula C15H22N2O17P2, charge -2; SMILES O=c1ccn([C@@H]2O[C@H](COP(=O)([O-])OP(=O)([O-])O[C@H]3O[C@H](CO)[C@H](O)[C@H](O)[C@H]3O)[C@@H](O)[C@H]2O)c(=O)[nH]1
Right side:
- a ganglioside GD1b [β-D-galactosyl-(1→3)-N-acetyl-β-D-galactosaminyl-(1→4)-[α-N-acetylneuraminosyl-(2→8)-α-N-acetylneuraminosyl-(2→3)]-β-D-galactosyl-(1→4)-β-D-glucosyl-(1↔1')-ceramide(2−)]: CHEBI:82939; formula C52H82N4O39R2, charge -2; SMILES *C(=O)N[C@@H](CO[C@@H]1O[C@H](CO)[C@@H](O[C@@H]2O[C@H](CO)[C@H](O[C@@H]3O[C@H](CO)[C@H](O)[C@H](O[C@@H]4O[C@H](CO)[C@H](O)[C@H](O)[C@H]4O)[C@H]3NC(C)=O)[C@H](O[C@]3(C(=O)[O-])C[C@H](O)[C@@H](NC(C)=O)[C@H]([C@H](O)[C@@H](CO)O[C@]4(C(=O)[O-])C[C@H](O)[C@@H](NC(C)=O)[C@H]([C@H](O)[C@H](O)CO)O4)O3)[C@H]2O)[C@H](O)[C@H]1O)[C@@H](*)O
- UDP [UDP(3−)]: CHEBI:58223; formula C9H11N2O12P2, charge -3; SMILES O=c1ccn([C@@H]2O[C@H](COP(=O)([O-])OP(=O)([O-])[O-])[C@@H](O)[C@H]2O)c(=O)[nH]1
- H(+) [hydron]: CHEBI:15378; formula H, charge 1; SMILES [H+]
Reaction SMILES (left to right): *C(=O)N[C@@H](CO[C@@H]1O[C@H](CO)[C@@H](O[C@@H]2O[C@H](CO)[C@H](O[C@@H]3O[C@H](CO)[C@H](O)[C@H](O)[C@H]3NC(C)=O)[C@H](O[C@]3(C(=O)[O-])C[C@H](O)[C@@H](NC(C)=O)[C@]([H])([C@H](O)[C@@H](CO)O[C@]4(C(=O)[O-])C[C@H](O)[C@@H](NC(C)=O)[C@]([H])([C@H](O)[C@H](O)CO)O4)O3)[C@H]2O)[C@H](O)[C@H]1O)[C@@H](*)O.O=C1C=CN([C@@H]2O[C@H](COP(=O)([O-])OP(=O)([O-])O[C@H]3O[C@H](CO)[C@H](O)[C@H](O)[C@H]3O)[C@@H](O)[C@H]2O)C(=O)N1>>*C(=O)N[C@@H](CO[C@@H]1O[C@H](CO)[C@@H](O[C@@H]2O[C@H](CO)[C@H](O[C@@H]3O[C@H](CO)[C@H](O)[C@H](O[C@@H]4O[C@H](CO)[C@H](O)[C@H](O)[C@H]4O)[C@H]3NC(C)=O)[C@H](O[C@]3(C(=O)[O-])C[C@H](O)[C@@H](NC(C)=O)[C@]([H])([C@H](O)[C@@H](CO)O[C@]4(C(=O)[O-])C[C@H](O)[C@@H](NC(C)=O)[C@]([H])([C@H](O)[C@H](O)CO)O4)O3)[C@H]2O)[C@H](O)[C@H]1O)[C@@H](*)O.O=C1C=CN([C@@H]2O[C@H](COP(=O)([O-])OP(=O)([O-])[O-])[C@@H](O)[C@H]2O)C(=O)N1.[H+]
Status: approved, chemically balanced.
General form of 1 reaction(s):
- a ganglioside GD2 (d18:1(4E)) + UDP-alpha-D-galactose = a ganglioside GD1b (d18:1(4E)) + UDP + H(+) (RHEA:47568)

Literature: PMID:9312075
